Pentadecanoic acid
KEGG compound C16537
Also called: Pentadecylic acid; n-Pentadecanoic acid

Properties:
* Formula: C15H30O2
* Exact mass: 242.2246
* Mol weight: 242.40

Classification:
* Lipids > FA  Fatty acyls > FA01 Fatty Acids and Conjugates > FA0101 Straight chain fatty acids

Cross-references:
* PubChem: 51090866
* ChEBI: 42504
* LIPIDMAPS: LMFA01010015
* KNApSAcK: C00007423
* PDB-CCD: F15[PDBj]
* J-GLOBAL: J3.656K
